Organism: Drosophila melanogaster
Source: DroID transcription factor to gene interactions

Targets from REDfly-18-JAN-11 (1):
slp1

Transcription factor: opa (odd paired)
